Reaction: 7H-purine [side 1] = 7H-purine [side 2]
Mass and charge balanced. Transport between compartments.

The same reaction in each source database:
- ModelSEED: Purine [outside] = Purine [inside]

Names: TRANS-RXNAVI-26399.ce

Source identifiers: ModelSEED rxn29344
MetaNetX MNXR178686
